Autophagy-dependent EIF2AK3 activation compromises ursolic acid-induced apoptosis through upregulation of MCL1 in MCF-7 human breast cancer cells
Autophagy-dependent EIF2AK3 activation compromises ursolic acid-induced apoptosis through upregulation of MCL1 in MCF-7 human breast cancer cells. Chong Zhao, et al. Autophagy. 2013 Feb 1;9(2):196-207. PMC3552883, F8

Figure 8. Signaling pathways underlying UA-induced cytoprotective autophagy in human MCF-7 breast cancer cells. UA at relatively low concentrations induced autophagy which in turn led to activation of UPR including EIF2AK3 pathway. Activation of EIF2AK3 suppressed UA-mediated apoptosis through upregulation of MCL1. UA-induced cytoprotective autophagy was attributed to MAPK1/3 activation but not associated with MTOR inhibition.

Candidate Homo sapiens genes, from OCR of the figure and alias matching: MAPK1, MAPK3, BECN1, ATG5, EIF2AK3, MCL1
